MNXR103506: RE1309

Reaction: NADH + H(+) + 23S,25-dihydroxyvitamin D3 + O2 = (23S)-23,25,26-trihydroxycalciol + NAD(+) + H2O
Mass and charge balanced.
Compounds:
- NADH (MNXM10; chebi:57945), C21H27N7O14P2, charge -2, SMILES NC(=O)C1=CN([C@@H]2O[C@H](COP(=O)([O-])OP(=O)([O-])OC[C@H]3O[C@@H](N4C=NC5=C4N=CN=C5N)[C@H](O)[C@@H]3O)[C@@H](O)[C@H]2O)C=CC1
- H(+) (MNXM1; mnx:PROTON), H, charge 1, SMILES [H+]
- 23S,25-dihydroxyvitamin D3 (MNXM732974; biggM:CE2201), C27H44O3, charge 0, SMILES C=C1CC[C@H](O)CC1=CC=C1CCC[C@]2(C)[C@@H]([C@H](C)C[C@H](O)CC(C)(C)O)CC[C@@H]12
- O2 (MNXM735438; chebi:15379), O2, charge 0, SMILES O=O
- (23S)-23,25,26-trihydroxycalciol (MNXM1105787; chebi:47803), C27H44O4, charge 0, SMILES C=C1CC[C@H](O)C/C1=C/C=C1\CCC[C@]2(C)[C@@H]([C@H](C)C[C@H](O)CC(C)(O)CO)CC[C@@H]12
- NAD(+) (MNXM8; chebi:57540), C21H26N7O14P2, charge -1, SMILES NC(=O)C1=CC=C[N+]([C@@H]2O[C@H](COP(=O)([O-])OP(=O)([O-])OC[C@H]3O[C@@H](N4C=NC5=C4N=CN=C5N)[C@H](O)[C@@H]3O)[C@@H](O)[C@H]2O)=C1
- H2O (WATER; mnx:WATER), H2O, charge 0, SMILES [H]O[H]

The same reaction in each source database:
- BiGG RE1309C (RE1309): H2O H2O + Nicotinamide adenine dinucleotide + 23S,25,26-trihydroxyvitamin D3 = H+ + Nicotinamide adenine dinucleotide - reduced + O2 O2 + 23S,25-dihydroxyvitamin D3
